Organism: Mus musculus
Source: CORUM
Purification: anti tag coimmunoprecipitation
Reference: PMID 15262978

Subunits (2):
- Dvl2 (dishevelled segment polarity protein 2): Segment polarity protein dishevelled homolog DVL-2
- Rac1 (Rac family small GTPase 1): Ras-related C3 botulinum toxin substrate 1

Complex: Dvl2-Rac complex
The authors showed that although Ccd1 could not interact directly with Rac, Ccd1, Dvl, and Rac could coexist in the same complex, indicating that Ccd1 inhibited Dvl-mediated JNK activation by forming a ternary complex of Ccd1\u00b7Dvl\u00b7Rac, in which Dvl\u00b7Rac is somehow blocked from further activating JNK. The authors do not exactly describe the Rac GTPase.
Functions: JNK cascade
